Caption: Expression of DEGs in the glycolysis/gluconeogenesis pathway under BR treatment. The color scale indicates log 2 (fold change)
Paper: Brassinolide Alleviates Maize Silk Growth Under Water Deficit by Reprogramming Sugar Metabolism and Enhancing Antioxidant Defense. Jinrong Xu, et al. Plants (Basel). 2026 Jan;15(1). PMC12787882, F8
Pathway figure: Expression of DEGs in the glycolysis/gluconeogenesis pathway under BR treatment
